CPNE6 (Homo sapiens): relations recorded in Comparative Toxicogenomics Database
Pathway Commons computed the links between genes from records about chemicals. Many just mean that two genes share a chemical or a treatment in the cited papers.

CPNE6 has its state changed by ABCC1 [PMID 12018890, 23052202, 26598702]; AQP9 [PMID 15336539, 16968895, 19100828, 23563754, 25953102, 26598702]; CSF3 [PMID 22940758, 26598702]; CXCL8 [PMID 25435355, 28238931]; HSPA1A [PMID 25435355, 31730894]; SLC2A1 [PMID 17064664, 26598702].
CPNE6 is affected by 4,4'-sulfonyldiphenol [PMID 30616060]; Arsenic Trioxide [PMID 26598702]; CGP 52608 [PMID 28238834]; O-methyleugenol [PMID 32234424]; aflatoxin B1 [PMID 22100608, 32234424]; benzo[a]pyrene [PMID 25435355, 27901495, 32234424]; cyclosporin A [PMID 27989131].
CPNE6 is in a complex with RORA.